Text mining of the figure suggests these Homo sapiens genes: PDGFD, CXCR4, PDGFRB, CXCR2, SRC, TIMP1, MTOR, SMG1, DEPTOR, PTEN, SIK2, RRAGA, EIF3A, PTCH1

Caption: High frequency MB mouse model Ptch1+/−/Tis21KO has a specific activation signature of the PI3K/AKT/mTOR pathway. The picture shows the main components of the PI3K/AKT/mTOR pathway, chiefly involved in cell growth, differentiation, migration and survival. Signaling is activated at the cell membrane by different growth factors and cytokines, and is propagated through PI3K and AKT to a range of downstream molecules, including mTOR, a key regulator of protein synthesis. Several factors may constitutively activate or inhibit this signaling pathway. The colored boxes, blue or red, highlight the genes differentially expressed in the pairwise comparison Ptch1+/−/Tis21KO versus Ptch1+/−/Tis21WT (see ), identified by microarray analysis of the GCPs isolated from mice at P7, previously performed by us (). The blue or red colors indicate down-regulated or up-regulated transcriptional expression, respectively. In Ptch1+/−/Tis21KO cells there is a model-specific activation of the PI3K/AKT/mTOR pathway, with extensive deregulation of the mRNA expression of upstream regulators as well as of the downstream targets. Arrows represent activation; bars represent inhibition. The stars indicate the potential drug targets, identified through the genomic analysis of deregulated Ptch1+/−/Tis21KO-dependent genes, as previously proposed (). AKT, AKR mouse thymoma kinase; Cxcl, C-X-C motif chemokine ligand; Cxcr, C-X-C motif chemokine receptor; Deptor, DEP domain-containing mTOR-interacting protein; Dgkq, diacylglycerol kinase theta; Eif, eukaryotic translation initiation factor; eif-4EBP, eukaryotic translation initiation factor 4E-binding protein; IL-8, interleukin 8; Lars, leucyl-tRNA synthetase; mTOR, mammalian target of rapamycin; p70S6K, p70 ribosomal protein S6 kinase; Pdgfd, platelet-derived growth factor D; Pdgfrb, platelet-derived growth factor receptor beta; PI3K, phosphatidylinositol-3-kinase; PTEN, phosphatase and tensin homolog; Rab11Fip2, Ras-related binding protein 11 family-interacting protein 2; Rraga, Ras-related GTP-binding protein A; S6, ribosomal protein S6; Sik2, salt-inducible kinase 2; Smg1, nonsense-mediated mRNA decay-associated PI3K-related kinase; Src, steroid receptor coactivator; Timp1, tissue inhibitor of metalloproteinases-1.
Paper: Tumor Growth in the High Frequency Medulloblastoma Mouse Model Ptch1+/−/Tis21KO Has a Specific Activation Signature of the PI3K/AKT/mTOR Pathway and Is Counteracted by the PI3K Inhibitor MEN1611. Manuela Ceccarelli, et al. Front Oncol. 2021;11:692053. PMC8362831, F1
Pathway figure: Tumor Growth in the High Frequency Medulloblastoma Mouse Model Ptch1+/−/Tis21KO Has a Specific Activation Signature of the PI3K/AKT/mTOR Pathway and Is Counteracted by the PI3K Inhibitor MEN1611
